The Cyclic GMP (cGMP) signaling pathway
Regulation of intraocular pressure by soluble and membrane guanylate cyclases and their role in glaucoma. Emmanuel S. Buys, et al. Front Mol Neurosci. 2014;7:38. PMC4032937, F1

Schematic of the Cyclic GMP (cGMP) signaling pathway. cGMP is synthesized from GTP by soluble guanylate cyclases (sGCα1β1 or sGCα2β1) in response to nitric oxide (NO) e.g., as generated by the conversion of L-arginine (L-Arg) by NO synthase 3 (NOS3), or by the membrane guanylate cyclase (natriuretic peptide) receptors (NPR) which are activated by peptide hormones [e.g., atrial natriuretic peptide (ANP) and B-type natriuretic peptide (BNP)]. cGMP binds to and activates cGMP-dependent protein kinase G (PKG) and is hydrolyzed by phosphodiesterases (such as PDE5, the target for sildenafil). The insets depict a schematic overview of the structure of NOS3, NPR, PKG, PDE, and sGC.
